Pathway figure: Relationship between mTOR and tumors
Paper: mTOR signaling pathway and mTOR inhibitors in cancer: progress and challenges. Zhilin Zou, et al. Cell Biosci. 2020;10:31. PMC7063815, Fig. 1
Text mining of the figure suggests these Homo sapiens genes: RHEB, TRAF2, OTUD7B, RNF168, DEPTOR, GPI, MTOR, H2AX, PTEN

Caption: The relationship between mTOR and tumors. Overactivation of mTORC1 can promote tumor formation, proliferation, and metastasis, while mTORC2 can regulate the expression of mTORC1 through the mTORC2/AKT/TSC/Rehb pathway. Pathway 1: The extracellular growth signals and intracellular LKB1 mutations activate mTORC1, which reduces the ubiquitination of histone H2A and H2A after DNA damage by phosphorylating RNF168. This can lead to damage to DNA repair and promote the formation of tumors. Pathway 2: The ubiquitination of Rheb reduces Rheb activity by promoting Rheb binding to TSC2. The down-regulation of Rehb reduces the activation of mTORC1, leading to the inhibition of tumor growth. Pathway 3: TRAF2 and Otud7B respectively regulate mTORC1/2 activity by up-regulating or down-regulating the ubiquitination level of G beta L of mTORC2. TRAF2 enhanced the activity of mTORC1 and inhibited the activity of mTORC2. Although down-regulation of mTORC2 expression inactivates the AKT/TSC/Rehb/mTORC1 pathway, overall mTORC1 activity is enhanced. However, Otud7B has the opposite effect on TRAF2. Pathway 4: Mutated Ras binds mTOR and MAPKAP1 of mTORC2 to promote mTORC2 expression. The up-regulation of mTORC2 promotes tumor proliferation through the AKT/TSC/Rehb/mTORC1 pathway. Pathway 5: Deletion of the PTEN gene induces the expression of B7-H1 to increase tumor progression and invasion. Pathway 6: The PI3K/PTEN/AKT/mTOR pathway is involved in the invasion and metastasis of liver cancer by up-regulating MMP-9
